UBAP2: pathway-derived functional interactions
Reactome functional interaction network. Organism: Homo sapiens.

- UBAP2 is acted on by [expression control] MYC.